# BCKDHB (branched chain keto acid dehydrogenase E1 subunit beta)

Organism: Homo sapiens
Source: PhosphoSitePlus regulatory sites

Modified sites with a known effect (1):
- S318 phosphorylation: DVDTICKsVIKTGRL | domain Transketolase_C | function: enzymatic activity, inhibited | protein binding: E1B-AP5 (disrupted) | PMID 15576032

Protein type: Amino Acid Metabolism - valine, leucine and isoleucine degradation; EC 1.2.4.4; Mitochondrial; Oxidoreductase
UniProt: P21953
